SynGO synapse annotation of Grm5
GO-CAM causal activity model. Organism: Rattus norvegicus.
Rationale: Using immuno-EM on rat hippoacampal tissue this paper demonstrates that the transmembrane receptor mGluR5 is localized at the periphery of the PSD. 9/3/2017 Pim: -Fig 6 show quantitative support for postsynaptic membrane localizition just **outside** of the PSD membrane (so not **inside** the PSD membrane), this choice is bit arbitatry I guess. But I chosse to follow the data in figure 6. -Since Fig.6. is on CA1 area of hippocampus I added this info to the synapse type info. -"integral component" rerived from TM domains of GRM5.. Experimental description: from M&M: "[...] adult female Wistar rats (200-250 g) were deeply anaesthetized [...]"
Gene products: Grm5

Annotated activities:
1. activity of Grm5 [PMID 8758956]
   occurs in: postsynaptic membrane (part of glutamatergic synapse (part of hippocampal formation)) [PMID 8758956]